# HutC regulon

Organism: Delftia acidovorans SPH-1
Source: RegPrecise 3
Regulator type: Transcription factor
Regulation mode: repressor
Size: 13 genes in 3 operons
Method: comparative genomics reconstruction; positions are relative to the first gene's start codon

Regulated operons:
Operon hutH-hutU-hutD-hutI-COG277 (GlcD)-hisC-hutF-hutG
  Site: GATATTGTATAGACAGGCAT at -67 (score 4.9)
  hutH (Daci_0149): Histidine ammonia-lyase (EC 4.3.1.3)
  hutU (Daci_0150): Urocanate hydratase (EC 4.2.1.49)
  hutD (Daci_0151): Conserved hypothetical protein related to histidine degradation
  hutI (Daci_0152): Imidazolonepropionase (EC 3.5.2.7)
  COG277 (GlcD) (Daci_0153): FAD linked oxidase domain protein
  hisC (Daci_0154): Histidinol-phosphate aminotransferase
  hutF (Daci_0155): Formiminoglutamic iminohydrolase (EC 3.5.3.13)
  hutG (Daci_0156): N-formylglutamate deformylase (EC 3.5.1.68)
Operon hisX-hisY-hisZ-hutC
  Sites: CAGGTTGTATGGACAAGCTT at -217 (score 5); AATCCTGTATATACATGTCC at -115 (score 5.1)
  hisX (Daci_0145): Putative histidine ABC transporter, periplasmic substrate-binding protein
  hisY (Daci_0146): Putative histidine ABC transporter, permease protein
  hisZ (Daci_0147): Putative histidine ABC transporter, ATP-binding protein
  hutC (Daci_0148): Histidine utilization repressor, GntR family
Operon hisT
  Site: CATATTGTATATACAGGCTT at -449 (score 5.2)
  hisT (Daci_0094): Histidine transport protein (permease)

Biological process: Histidine utilization
Effector: cis-Urocanic acid
Regulator family: GntR/Others
Regulator locus tag: Daci_0148
Regulog: HutC - Comamonadaceae
